Lymphocryptovirus glycoprotein 42
KEGG ortholog K24585
Symbol: BZLF2

[Functional classification]
* KEGG Orthology (KO) > Brite Hierarchies > Protein families: signaling and cellular processes > Lectins
* KEGG Orthology (KO) > Brite Hierarchies > Viral protein families > Viral proteins
* KEGG Orthology (KO) > Brite Hierarchies > Viral protein families > Viral fusion proteins
* Lectins > C-Type lectins > NK cell receptors
* Viral proteins > dsDNA viruses > Epstein-Barr virus (Human herpesvirus 4)
* Viral fusion proteins > Class III fusion proteins > Herpesviridae

[References]
* Ressing ME et al. Epstein-Barr virus gp42 is posttranslationally modified to produce soluble gp42 that mediates HLA class II immune evasion. J Virol 79:841-52 (2005) PMID:15613312
